Reaction: 3 H2O + GTP <-> 2 Phosphate + 2-Amino-5-formylamino-6-(5-phosphoribosylamino)pyrimidin-4(3H)-one (SABIO-RK)